Relations of Homo sapiens MIR3976HG in Comparative Toxicogenomics Database, through Pathway Commons

MIR3976HG is affected by Aflatoxin B2 alpha [PMID 30157460]; benzo[a]pyrene [PMID 30157460].